# Amubarvimab (USAN)
KEGG drug D12254

## Properties
Formula: C6378H9906N1710O2010S40
Exact mass: 143893.4325
Mol weight: 143981.82
Type: Peptide Monoclonal antibody
Sequence: (Heavy chain) EVQLVESGGG LVQPGGSLRL SCAASGITVS SNYMNWVRQA PGKGLEWVSL IYSGGSTYYA DSVKGRFTIS RDNSKNTLYL QMNSLRAEDT AVYHCARDLV VYGMDVWGQG TTVTVSSAST KGPSVFPLAP SSKSTSGGTA ALGCLVKDYF PEPVTVSWNS GALTSGVHTF PAVLQSSGLY SLSSVVTVPS SSLGTQTYIC NVNHKPSNTK VDKKVEPKSC DKTHTCPPCP APELLGGPSV FLFPPKPKDT LYITREPEVT CVVVDVSHED PEVKFNWYVD GVEVHNAKTK PREEQYNSTY RVVSVLTVLH QDWLNGKEYK CKVSNKALPA PIEKTISKAK GQPREPQVYT LPPSRDELTK NQVSLTCLVK GFYPSDIAVE WESNGQPENN YKTTPPVLDS DGSFFLYSKL TVDKSRWQQG NVFSCSVMHE ALHNHYTQKS LSLSPGK (Light chain) EIVLTQSPGT LSLSPGERAT LSCRASQSVS SSYLAWYQQK PGQAPRLLIY GASSRATGIP DRFSGSGSGT DFTLTISRLE PEDFAVYYCQ QYGSSPTFGQ GTKLEIKRTV AAPSVFIFPP SDEQLKSGTA SVVCLLNNFY PREAKVQWKV DNALQSGNSQ ESVTEQDSKD STYSLSSTLT LSKADYEKHK VYACEVTHQG LSSPVTKSFN RGEC (Disulfide bridge: H22-H95, H114-H200, H220-L214, H226-H'226, H229-H'229, H261-H321, H367-H425, H'22-H'95, H'144-H'200, H'220-L'214, H'261-H'321, H'367-H'425, L23-L89, L134-L194, L'23-L'89, L'134-L'194)

## Efficacy
Antiviral

## Targets
SARS-CoV-2 spike glycoprotein

## Pathways of the targets
Viral genome structure (ko03230)
Coronavirus disease (ko05171)

## Class
Antiviral
DG03174  Anti-SARS-CoV-2 agent

## Classification
Drug groups > Antiviral > DG03174  Anti-SARS-CoV-2 agent
Antimicrobials > Antivirals > Entry, fusion or uncoating inhibitor > Coronavirus spike protein

## Comment
Treatment of COVID-19

## Cross-references
CAS: 2509447-07-6
PubChem: 497620667
